Thermodynamics of the reactions of orotidine-5 '-phosphate decarboxylase (EC 4.1.1.23), NIST TECRDB

orotidine 5 '-phosphate(aq) = UMP(aq) + carbon dioxide(aq)
  06POD/BEL Method: calorimetry.
  - T 328.15 K, pH 7.5, rating B